L-tryptophan biosynthesis in Desulfosudis oleivorans (strain DSM 6200 / JCM 39069 / Hxd3) (Desulfococcus oleovorans)

Class: Amino-acid biosynthesis

Sub-pathway: L-tryptophan from chorismate
Step 2 of 5: Anthranilate phosphoribosyltransferase, gene trpD (Dole_1567), UniProt A8ZZX1, EC 2.4.2.18
  N-(5-phospho-beta-D-ribosyl)anthranilate + diphosphate = 5-phospho-alpha-D-ribose 1-diphosphate + anthranilate [RHEA:11768]
  Cofactors: Mg(2+)
  Function: Catalyzes the transfer of the phosphoribosyl group of 5-phosphorylribose-1-pyrophosphate (PRPP) to anthranilate to yield N-(5'-phosphoribosyl)-anthranilate (PRA).
  Evidence for the pathway: by sequence model
Step 4 of 5: Indole-3-glycerol phosphate synthase, gene trpC (Dole_1566), UniProt A8ZZX0, EC 4.1.1.48
  1-(2-carboxyphenylamino)-1-deoxy-D-ribulose 5-phosphate + H(+) = (1S,2R)-1-C-(indol-3-yl)glycerol 3-phosphate + CO2 + H2O [RHEA:23476]
  Evidence for the pathway: by sequence model
Step 5 of 5: Tryptophan synthase alpha chain, gene trpA (Dole_1563), UniProt A8ZZW7, EC 4.2.1.20
  (1S,2R)-1-C-(indol-3-yl)glycerol 3-phosphate + L-serine = D-glyceraldehyde 3-phosphate + L-tryptophan + H2O [RHEA:10532]
  Function: The alpha subunit is responsible for the aldol cleavage of indoleglycerol phosphate to indole and glyceraldehyde 3-phosphate.
  Evidence for the pathway: by sequence model
